MNXR162515: Acyl Coenzyme A Oxidase

Reaction: (2-trans,6-cis)-dodeca-2,6-dienoyl-CoA (MNXM1104257) + H2O2 (MNXM732620) = 4 H(+) (MNXM1) + O2 (MNXM735438) + Cis-6-Dodecenoyl Coenzyme A (MNXM744491)
Mass and charge balanced.

The same reaction in each source database:
- BiGG RE3624M (Acyl Coenzyme A Oxidase): Hydrogen peroxide + Trans,Cis-Lauro-2,6-Dienoyl Coenzyme A = O2 O2 + Cis-6-Dodecenoyl Coenzyme A
